Possible Homo sapiens genes, matched automatically to the figure's text: LAP, BRAF, AFA, MTOR

Caption: The human epidermal growth factor receptor (HER) family consists of four members: the epidermal growth factor receptor (EGFR) or HER1, as well as HER2, HER3, and HER4, which are transmembrane receptor tyrosine kinases that control cell growth survival, differentiation, and migration as well as other cellular responses. Of note, HER2 has no known ligand that triggers its activity, and HER3 predominantly functions as a ligand-activated dimer partner for other members of the HER2 family. Activation of these receptors promotes tumor growth by triggering signaling through commonly used growth factor pathways such as RAS/RAF/MEK/ERK and PI3K/AKT/mTOR. The use of targeted therapies to block these pathways is being explored with a view to improving HER2 targeted therapies and overcoming resistance to trastuzumab.Legend: TRAS- trastuzumab; PER; pertuzumab; LAP- lapatinib; AFA- afatinib; NER- neratinib; PI3K- phosphatidylinositol-3-kinase; EVE-everolimus; mTOR-mammalian target of rapamycin; TEM-temsirolimus; P-phosphate; HSP-heat shock protein; T-DM1-ado trastuzumab emtansine
Paper: Therapeutic Considerations in Treating HER2-Positive Metastatic Breast Cancer. Ciara C. O’Sullivan, et al. Curr Breast Cancer Rep. 2014 Sep 1;6(3):169-182. PMC4180403, Figure 1
Pathway figure: Therapeutic Considerations in Treating HER2-Positive Metastatic Breast Cancer
